Reaction: 2,4-Dinitrophenyl-beta-cellobioside (MNXM165622) + H2O (WATER) = 2,4-dinitrophenol (MNXM34532) + beta-cellobiose (MNXM726890)
Not balanced or not checked.

The same reaction in each source database:
- SABIO-RK: H2O + 2,4-Dinitrophenyl-beta-cellobioside = beta-Cellobiose + 2,4-Dinitrophenol

Names: cellulase; cellulose 1,4-beta-cellobiosidase (non-reducing end)
EC numbers: 3.2.1.4 (cellulase); 3.2.1.91 (cellulose 1,4-beta-cellobiosidase (non-reducing end))
Source identifiers: SABIO-RK 13082
MetaNetX MNXR131735
